MNXR197686: D-Galactose:oxygen 6-oxidoreductase

Reaction: alpha-D-galactose + O2 + H2O = D-galactonate + H(+) + H2O2
Mass and charge balanced.
Compounds:
- alpha-D-galactose (MNXM1364486; chebi:28061), C6H12O6, charge 0, SMILES OC[C@H]1O[C@H](O)[C@H](O)[C@@H](O)[C@H]1O
- O2 (MNXM735438; chebi:15379), O2, charge 0, SMILES O=O
- H2O (WATER; mnx:WATER), H2O, charge 0, SMILES [H]O[H]
- D-galactonate (MNXM1734; chebi:12931), C6H11O7, charge -1, SMILES O=C([O-])[C@H](O)[C@@H](O)[C@@H](O)[C@H](O)CO
- H(+) (MNXM1; mnx:PROTON), H, charge 1, SMILES [H+]
- H2O2 (MNXM732620; chebi:16240), H2O2, charge 0, SMILES [H]OO[H]
EC numbers: 1.1.3.9 (galactose oxidase)

The same reaction in each source database:
- ModelSEED rxn15133 (D-Galactose:oxygen 6-oxidoreductase; R01098): H2O + O2 + alpha-D-Galactose = H2O2 + H+ + D-Galactonate
- VMH GALOX: O2 + Water + D-Galactose => h + Hydrogen peroxide + D-Galactonate
